A biochemical reaction

Equation
Butanal + CoA + NADP+ <=> Butanoyl-CoA + NADPH + H+

Compounds
* NADPH (C00005, C21H30N7O17P3)
* NADP+ (C00006, C21H29N7O17P3)
* CoA (C00010, C21H36N7O16P3S)
* H+ (C00080, H)
* Butanoyl-CoA (C00136, C25H42N7O17P3S)
* Butanal (C01412, C4H8O)

Substrate-product pairs
* NADPH / NADP+ (RC00001)
* CoA / Butanoyl-CoA (RC00004)
* Butanoyl-CoA / Butanal (RC00184)

Pathways
* Butanoate metabolism (map00650)
* Metabolic pathways (map01100)

The reaction described above: butanal:NADP+ oxidoreductase (CoA-acylating)
KEGG reaction R01173

Enzymes
* butanal dehydrogenase (EC 1.2.1.57)

Comment
* NAD+ (see R01172)

Cross-references
* RHEA: 22975
